Possible Homo sapiens genes, matched automatically to the figure's text: PER2, RORA, BMAL1, CLOCK, NAMPT

Caption: Regulation of metabolism and fertility by the CR. BMAL1, CLOCK and Per through SIRT1 pathway inhibit of insulin resistance. RORα, Per2, and Rer-erbα can inhibit adipogenesis, BAML1 promote adipogenesis by mTORC2/Akt signalling pathway. BMAL1-KO, Cry deficient, and Per1/2 mutation cause decreased fertility.
Paper: Therapeutic potential of exosomes/miRNAs in polycystic ovary syndrome induced by the alteration of circadian rhythms. Wei-hong Chen, et al. Front Endocrinol (Lausanne). 2022;13:918805. PMC9709483, F2
Pathway figure: Therapeutic potential of exosomes/miRNAs in polycystic ovary syndrome induced by the alteration of circadian rhythms
